MNXR202386: reaction in the MetaNetX namespace

Reaction: (R)-3-hydroxybutanoate (MNXM1104965) + H(+) (MNXM1) + (3R)-hydroxybutanoate dimer (MNXM3406) = (3R)-hydroxybutanoate trimer (MNXM746162) + H2O (WATER)
Mass and charge balanced.
Compounds:
- (R)-3-hydroxybutanoate (MNXM1104965; chebi:10983), C4H7O3, charge -1, SMILES C[C@@H](O)CC(=O)[O-]
- H(+) (MNXM1; mnx:PROTON), H, charge 1, SMILES [H+]
- (3R)-hydroxybutanoate dimer (MNXM3406; chebi:10979), C8H13O5, charge -1, SMILES C[C@H](CC(=O)[O-])OC(=O)C[C@@H](C)O
- (3R)-hydroxybutanoate trimer (MNXM746162; chebi:140385), C12H19O7, charge -1, SMILES C[C@H](CC(=O)[O-])OC(=O)C[C@@H](C)OC(=O)C[C@@H](C)O
- H2O (WATER; mnx:WATER), H2O, charge 0, SMILES [H]O[H]

The same reaction in each source database:
- Rhea 76015: (3R)-hydroxybutanoate trimer + H2O = (3R)-hydroxybutanoate dimer + (R)-3-hydroxybutanoate + H(+)
